# Protein BNI1 (BNI1, UniProt P41832)

Organism: Saccharomyces cerevisiae S288C

## Function
Required for the assembly of F-actin structures, such as actin cables and stress fibers. Nucleates actin filaments. Binds to the barbed end of the actin filament and acts as leaky capper, slowing both polymerization and depolymerization. Protects the growing actin fiber from tight capping proteins and so increases the time of elongation and the total amount of F-actin. May organize microtubules by mediating spindle positioning and movement in the budding process. Potential target of the RHO family members. - UniProt

## Regulation
GTP-binding protein RHO1 activates (+) Protein BNI1
Cell division control protein 42 activates (+) Protein BNI1